POL31 (SGD:S000003766)
GO-CAM causal activity model. Organism: Saccharomyces cerevisiae S288C.

Annotated activities:
- POL31 has DNA-directed DNA polymerase activity [direct assay: PMID 18635534]
- POL31 acts in RNA-templated DNA biosynthetic process [direct assay: PMID 17429354]
- POL31 acts in nucleotide-excision repair [author statement supported by traceable reference: PMID 9745046]
- POL31 acts in base-excision repair [author statement supported by traceable reference: PMID 9745046]
- POL31 acts in lagging strand elongation [author statement supported by traceable reference: PMID 9745046]
- POL31 acts in DNA replication, removal of RNA primer [direct assay: PMID 16837458]
- POL31 acts in DNA damage tolerance [author statement supported by traceable reference: PMID 9745046]
- POL31 acts in leading strand elongation [author statement supported by traceable reference: PMID 9745046]
- POL31 acts in mismatch repair [author statement supported by traceable reference: PMID 10072354]
Other statements:
- POL31 (contributes to DNA-directed DNA polymerase activity) [author statement supported by traceable reference: PMID 9745046]
- POL31 (contributes to single-stranded DNA 3'-5' DNA exonuclease activity) [author statement supported by traceable reference: PMID 9745046]
- POL31 (located in cytosol) [direct assay: PMID 22932476]
- POL31 (located in nucleus) [direct assay: PMID 22932476]
- POL31 (part of delta DNA polymerase complex) [author statement supported by traceable reference: PMID 9745046]